Ubiquitin C-terminal hydrolase-L1 increases cancer cell invasion by modulating hydrogen peroxide generated via NADPH oxidase 4
Ubiquitin C-terminal hydrolase-L1 increases cancer cell invasion by modulating hydrogen peroxide generated via NADPH oxidase 4. Hyun Jung Kim, et al. Oncotarget. 2015 Jun 30;6(18):16287-16303. PMC4599270, F8

. Suggested pathway linking UCH-L1-mediated H2O2 generation to increased cell invasion.

Possible Homo sapiens genes, matched automatically to the figure's text: AKT2, UCHL1, DSP, AKT1, NOX4, AKT3
